Comprehensive model for ABA in regulating strawberry fruit ripening
The Physiological and Molecular Mechanism of Abscisic Acid in Regulation of Fleshy Fruit Ripening. Qian Bai, et al. Front Plant Sci. 2020;11:619953. PMC7829184, F1

A comprehensive model for ABA in regulating strawberry fruit ripening. The regulation of ABA in strawberry fruit ripening is involved in conserved and novel signaling mechanisms. ABA in fleshy fruits is perceived by its receptors, PYR/PYL/RCAR and ABAR, which initiates signal transduction, including the conserved signaling pathway ABA-PYR/PYL/RCAR-PP2C-SnRK2-ABF/AREB in both Arabidopsis and strawberry (signaling pathway 1) and the novel signaling pathway ABA-FaABAR-FaRIPK1-FaABI4 in strawberry (signaling pathway 2). In strawberry ABA signaling, ABAR/FaRIPK1 serves as a receptor complex, which is distinct from the Arabidopsis ABA-ABAR-WRKY40-ABI4/ABI5 signaling pathway (signaling pathway 3). ABA interacts with several synergistically-regulated molecules such as ethylene, sugar, polyamines, auxin, and reactive oxygen species (ROS) during strawberry fruit ripening. The symbols (→, ⟞, and ↔) represent promotion, inhibition, and cooperation, respectively. ABA, abscisic acid; ABAR, putative abscisic acid receptor; PYR, Pyrabactin resistance; PYL, PYR-like; RCAR, regulatory components of ABA receptors; PP2C, Type 2C protein phosphatase; SnRK2, SNF1-related protein kinases2; ABF, ABRE binding factors ABA responsive factors; AREB, ABA responsive element binding protein; ROS, reactive oxygen species; RIPK1, red-initial protein kinase1; ABI, abscisic acid-insensitive; WRKY, tryptophan-arginine-lysine-tyrosine.

Possible Homo sapiens genes, matched automatically to the figure's text: RIPK1
